MNXR186371: reaction in the MetaNetX namespace

Reaction: a reduced two electron carrier + all-trans-adonixanthin + O2 = 4'-hydroxyadonixanthin + Acceptor + H2O
Not balanced or not checked.

The same reaction in each source database:
- MetaCyc RXN-18967: adonixanthin + dioxygen + a reduced two electron carrier => 4'-hydroxyadonixanthin + H2O + an oxidized electron carrier
- ModelSEED rxn45573: O2 + Adonixanthin + Donor-H2 = H2O + Acceptor + 3,3',4'-trihydroxy-4-keto-beta,beta-carotene
